One subsystem of iCstr1115FB23 (BioModels MODEL2304270002), a genome-scale metabolic model of Corynebacterium striatum: 8 reactions and 11 genes.

1. Aspartate kinase, EC 2.7.2.4
   L-Aspartate + ATP <=> 4-Phospho-L-aspartate + ADP  (default)
   Genes: I6I72_RS06190
   Rhea 23776, 23777; KEGG R00480; MetaNetX MNXR96085

2. Aspartate-semialdehyde dehydrogenase, EC 1.2.1.11
   L-Aspartate 4-semialdehyde + NADP+ + Phosphate <=> 4-Phospho-L-aspartate + H+ + NADPH  (default)
   Genes: I6I72_RS06185
   Rhea 24284, 24285; KEGG R02291; MetaNetX MNXR96039

3. Homoserine dehydrogenase (NADPH), EC 1.1.1.3
   L-Homoserine + NADP+ <=> L-Aspartate 4-semialdehyde + H+ + NADPH  (default)
   Genes: I6I72_RS01580
   Rhea 15761, 15762; KEGG R01775; MetaNetX MNXR100734

4. Succinyl-diaminopimelate desuccinylase, EC 3.5.1.18
   H2O + N-Succinyl-LL-2,6-diaminoheptanedioate => LL-2,6-Diaminoheptanedioate + Succinate  (default)
   Genes: dapE or I6I72_RS06805
   Rhea 22608, 22609; KEGG R02734; MetaNetX MNXR104300

5. Diaminopimelate epimerase, EC 5.1.1.7
   LL-2,6-Diaminoheptanedioate <=> Meso-2,6-Diaminoheptanedioate  (default)
   Genes: dapF
   Rhea 15393, 15394; KEGG R02735; MetaNetX MNXR97143

6. Diaminopimelate decarboxylase, EC 4.1.1.20
   Meso-2,6-Diaminoheptanedioate + H+ => CO2 + L-Lysine  (default)
   Genes: lysA
   Rhea 15101, 15102; KEGG R00451; MetaNetX MNXR97141

7. Succinyldiaminopimelate transaminase, EC 2.6.1.17
   2-Oxoglutarate + N-Succinyl-LL-2,6-diaminoheptanedioate <=> L-Glutamate + N-Succinyl-2-L-amino-6-oxoheptanedioate  (default)
   Genes: I6I72_RS13450 or dapC or I6I72_RS03080
   Rhea 11960, 11961; KEGG R04475; MetaNetX MNXR104301

8. Tetrahydrodipicolinate succinylase, EC 2.3.1.117
   H2O + Succinyl-CoA + 2,3,4,5-Tetrahydrodipicolinate => CoA + N-Succinyl-2-L-amino-6-oxoheptanedioate  (default)
   Genes: dapD
   Rhea 17325, 17326; KEGG R04365; MetaNetX MNXR104806

Subsystem: Lysine biosynthesis